Left side:
- kanamycin A [kanamycin A(4+)]: CHEBI:58214; formula C18H40N4O11, charge 4; SMILES [NH3+]C[C@H]1O[C@H](O[C@H]2[C@H](O)[C@@H](O[C@H]3O[C@H](CO)[C@@H](O)[C@H]([NH3+])[C@H]3O)[C@H]([NH3+])C[C@@H]2[NH3+])[C@H](O)[C@@H](O)[C@@H]1O
- dCTP [dCTP(4−)]: CHEBI:61481; formula C9H12N3O13P3, charge -4; SMILES Nc1ccn([C@H]2C[C@H](O)[C@@H](COP(=O)([O-])OP(=O)([O-])OP(=O)([O-])[O-])O2)c(=O)n1
Right side:
- 4'-(2'-deoxycytidylyl)kanamycin A [4'-(2'-deoxycytidylyl)kanamycin A(3+)]: CHEBI:233247; formula C27H51N7O17P, charge 3; SMILES Nc1ccn([C@H]2C[C@H](O)[C@@H](COP(=O)([O-])O[C@H]3[C@H](O)[C@@H](O)[C@@H](O[C@H]4[C@H](O)[C@@H](O[C@H]5O[C@H](CO)[C@@H](O)[C@H]([NH3+])[C@H]5O)[C@H]([NH3+])C[C@@H]4[NH3+])O[C@@H]3C[NH3+])O2)c(=O)n1
- diphosphate [diphosphate(3−)]: CHEBI:33019; formula HO7P2, charge -3; SMILES O=P([O-])([O-])OP(=O)([O-])O
Reaction SMILES (left to right): [NH3+]C[C@H]1O[C@H](O[C@H]2[C@H](O)[C@@H](O[C@H]3O[C@H](CO)[C@@H](O)[C@H]([NH3+])[C@H]3O)[C@H]([NH3+])C[C@@H]2[NH3+])[C@H](O)[C@@H](O)[C@@H]1O.NC1=NC(=O)N([C@H]2C[C@H](O)[C@@H](COP(=O)([O-])OP(=O)([O-])OP(=O)([O-])[O-])O2)C=C1>>NC1=NC(=O)N([C@H]2C[C@H](O)[C@@H](COP(=O)([O-])O[C@H]3[C@H](O)[C@@H](O)[C@@H](O[C@H]4[C@H](O)[C@@H](O[C@H]5O[C@H](CO)[C@@H](O)[C@H]([NH3+])[C@H]5O)[C@H]([NH3+])C[C@@H]4[NH3+])O[C@@H]3C[NH3+])O2)C=C1.O=P([O-])([O-])OP(=O)([O-])O
Status: approved, chemically balanced.

Enzymes curated in Swiss-Prot (2 proteins, 2 organisms):
- Staphylococcus aureus: knt, Aminoglycoside nucleotidyltransferase (4') (P05057; experimental; PMID:21040710)
- Bacillus sp: knt, Aminoglycoside nucleotidyltransferase (4') (P05058; by similarity)

Literature: PMID:21040710

These participants make up RHEA:83715: kanamycin A + dCTP = 4'-(2'-deoxycytidylyl)kanamycin A + diphosphate
